Peroxisomal beta-oxidation of tetracosanoyl-CoA
Organism: Bos taurus. WikiPathways WP3146.
This pathway was inferred from Homo sapiens pathway WP1941 with a 100.0% conversion rate.
Classified as: fatty acid beta degradation pathway

Interactions (the order is not curated; it follows the arrows of the diagram):
1. [Peroxisomal beta-oxidation of hexacosanoyl-CoA] [peroxisome] is converted to tetracosanoyl-CoA [peroxisome]
2. tetracosanoyl-CoA [peroxisome] + O₂ [peroxisome] leads to (2E)-tetracosenoyl-CoA [peroxisome] + H₂O₂ [peroxisome] (catalysed by ACOX1 [peroxisome])
3. (2E)-tetracosenoyl-CoA [peroxisome] + H₂O [peroxisome] leads to 3-hydroxytetracosanoyl-CoA [peroxisome] (catalysed by HSD17B4 [peroxisome])
4. 3-hydroxytetracosanoyl-CoA [peroxisome] + NAD+ [peroxisome] leads to 3-ketotetracosanoyl-CoA [peroxisome] + NADH [peroxisome] (catalysed by HSD17B4 [peroxisome])
5. 3-ketotetracosanoyl-CoA [peroxisome] + CoA-SH [peroxisome] leads to docosanoyl-CoA [peroxisome] + acetyl-CoA [peroxisome] (catalysed by ACAA1 [peroxisome], SCP2 [peroxisome])
6. docosanoyl-CoA [peroxisome] is converted to [Peroxisomal beta-oxidation of docosanoyl-CoA] [peroxisome]

Genes and proteins (4): HSD17B4, ACAA1, SCP2, ACOX1

Metabolites: NAD+ (CHEBI:15846), O₂ (CHEBI:15379), tetracosanoyl-CoA (CHEBI:52974), docosanoyl-CoA (PubChem-compound 24892788), acetyl-CoA (CHEBI:15351), H₂O (CHEBI:15377), CoA-SH (CHEBI:15346), 3-hydroxytetracosanoyl-CoA (CHEBI:52326), (2E)-tetracosenoyl-CoA, H₂O₂ (CHEBI:16240), 3-ketotetracosanoyl-CoA (CHEBI:52329), NADH (CHEBI:16908)

Linked pathways: Peroxisomal beta-oxidation of hexacosanoyl-CoA; Peroxisomal beta-oxidation of docosanoyl-CoA
Diagram labels: Peroxisome